Relations of Homo sapiens SPTBN2 in Comparative Toxicogenomics Database, through Pathway Commons
Gene-to-gene relations here were derived automatically, often by joining two papers through a shared chemical. They need not mean that one gene acts on the other.

SPTBN2 has its expression controlled by PPARA [PMID 19710929].
SPTBN2 has its state changed by OGA.
SPTBN2 is affected by 2,2',4,4'-Tetrabromodiphenyl ether [PMID 31675489]; 2,4,6-tribromophenol [PMID 31675489]; 3,3',5,5'-tetrabromobisphenol A [PMID 31675489]; Arsenic [PMID 21291286, 25304211]; CGP 52608 [PMID 28238834]; FR900359 [PMID 37730182]; Lactic Acid [PMID 30851411]; N(alpha)-methyl-L-tryptophan [PMID 31054353]; N-methyl-4-phenylpyridinium [PMID 24806433]; acrylamide [PMID 32763439]; aflatoxin B1 [PMID 27153756, 30157460]; all-trans-retinoic acid [PMID 23724009]; benzo[e]pyrene [PMID 30157460]; bisphenol A [PMID 31675489, 33376534]; cadmium atom [PMID 24376830]; calcitriol [PMID 26485663]; cisplatin [PMID 27392435]; decabromodiphenyl ether [PMID 31675489]; dicrotophos [PMID 28302478]; enzyme inhibitor [PMID 23301498]; gold molecular entity [PMID 34973136]; ivermectin [PMID 32959892]; methapyrilene [PMID 30157460]; perfluorononanoic acid [PMID 32588087]; pirinixic acid [PMID 19710929].
SPTBN2 is affected by sodium arsenite [PMID 28589171, 34032870]; sunitinib [PMID 31533062]; triclosan [PMID 30510588]; urethane [PMID 28818685].
SPTBN2 is in a complex with RORA.